One subsystem of Jerby2010_Liver_Metabolism (BioModels MODEL1009150002), a genome-scale metabolic model of an unnamed organism: 4 reactions and 3 genes.

1. catalase, EC 1.11.1.21, 1.11.1.6
   2 Hydrogen peroxide -> 2 H2O + O2  (mitochondrion)
   Genes: 847.1

2. superoxide dismutase, peroxisome, EC 1.15.1.1
   2 H+ + 2 Superoxide anion -> Hydrogen peroxide + O2  (peroxisome)
   Genes: 6647.1

3. superoxide dismutase, EC 1.15.1.1
   2 H+ + 2 Superoxide anion -> Hydrogen peroxide + O2  (cytoplasm)
   Genes: 6647.1

4. superoxide dismutase, EC 1.15.1.1
   2 H+ + 2 Superoxide anion -> Hydrogen peroxide + O2  (mitochondrion)
   Genes: 6648.1

Subsystem: ROS Detoxification